# SLC4A2
Organism: Homo sapiens

Complexes listed under this subunit:
SLC4A2 x2 [PDB; PDB:8jnj, PDB:8gv9, PDB:8gva, PDB:8gvf, PDB:8gvh, PDB:8gve, PDB:8gvc, PDB:8zle]